MNXR186398: ferredoxin--NAD(+) oxidoreductase (Na(+)-transporting)

Reaction: NADH (MNXM10) [side 1] + Na(+) (MNXM27) [side 2] + 2 Oxidized-ferredoxins (MNXM588581) [side 1] = H(+) (MNXM1) [side 1] + Na(+) (MNXM27) [side 1] + 2 Reduced-ferredoxins (MNXM681091) [side 1] + NAD(+) (MNXM8) [side 1]
Mass and charge balanced. Transport between compartments.
Compounds:
- NADH (MNXM10; chebi:57945), C21H27N7O14P2, charge -2, SMILES NC(=O)C1=CN([C@@H]2O[C@H](COP(=O)([O-])OP(=O)([O-])OC[C@H]3O[C@@H](N4C=NC5=C4N=CN=C5N)[C@H](O)[C@@H]3O)[C@@H](O)[C@H]2O)C=CC1
- Na(+) (MNXM27; chebi:29101), Na, charge 1, SMILES [Na+]
- Oxidized-ferredoxins (MNXM588581; seedM:cpd27757), Fe2S2*8, charge 6, SMILES [*][*][Fe+3]1([*][*])S[Fe+3]([*][*])([*][*])S1
- H(+) (MNXM1; mnx:PROTON), H, charge 1, SMILES [H+]
- Reduced-ferredoxins (MNXM681091; seedM:cpd28082), Fe2S2*8, charge 5, SMILES [*][*][Fe+2]1([*][*])S[Fe+3]([*][*])([*][*])S1
- NAD(+) (MNXM8; chebi:57540), C21H26N7O14P2, charge -1, SMILES NC(=O)C1=CC=C[N+]([C@@H]2O[C@H](COP(=O)([O-])OP(=O)([O-])OC[C@H]3O[C@@H](N4C=NC5=C4N=CN=C5N)[C@H](O)[C@@H]3O)[C@@H](O)[C@H]2O)=C1
EC numbers: 7.2.1.2 (ferredoxin--NAD(+) oxidoreductase (Na(+)-transporting))

The same reaction in each source database:
- ModelSEED rxn45615: NAD [inside] + H+ [inside] + Na+ [inside] + 2 Reduced-ferredoxins [inside] = NADH [inside] + Na+ [outside] + 2 Oxidized-ferredoxins [inside]
